Pathway figure: Depiction of RBP4 immunomodulatory actions locally within and how this gives rise to insulin resistance
Paper: Vitamin A Signaling and Homeostasis in Obesity, Diabetes, and Metabolic Disorders. William S. Blaner. Pharmacol Ther. ;197:153-178. PMC6520171, F3
Candidate Homo sapiens genes, from OCR of the figure and alias matching: RBP4, IL1B, APC, CD4

Caption: RBP4 synthesized by adipocytes (A) (or possibly arriving from the circulation) activates resident adipose tissue macrophages (M) and dendritic/antigen presenting cells (APC). Through a JNK-dependent pathway, this induces proinflammatory cytokine secretion (TNFα and IL-1β) from macrophages and expression of major histocompatibility complex class II (MHCII) molecules as well as costimulatory molecules. The proinflammatory molecules and cytokines directly contribute to adipose tissue inflammation and insulin resistance. The activated antigen presenting cells induce CD4 T cell proliferation and Th1 polarization increasing levels of TNFα and IFN-γ which further stimulate adipose tissue macrophages bringing about increased local inflammation and systemic insulin resistance. Adapted from .
